Pathway figure: Anti-Inflammatory Effects of Curcumin in the Inflammatory Diseases: Status, Limitations and Countermeasures
Paper: Anti-Inflammatory Effects of Curcumin in the Inflammatory Diseases: Status, Limitations and Countermeasures. Ying Peng, et al. Drug Des Devel Ther. 2021;15:4503-4525. PMC8572027, F2
Text mining of the figure suggests these Homo sapiens genes: IL1B, NLRP3, TRAF6, MAF
Text mining of the figure suggests these Mus musculus genes: Nlrp3, Traf6, Maf, 106821731, ti

Caption: The regulatory effect of curcumin on inflammatory signaling pathway.
